Histone H3 Lysine 4 and 27 Trimethylation Landscape of Human Alzheimer’s Disease
Histone H3 Lysine 4 and 27 Trimethylation Landscape of Human Alzheimer’s Disease. Giuseppe Persico, et al. Cells. 2022 Feb;11(4):734. PMC8870338, F6a

Glutamate receptor signaling and CREB signaling in neurons have generated with IPA. (a) Glutamate receptor signaling, (b) CREB signaling in a neuron. The intensity of red and green molecule colors is related to the fold change value of each gene included in the pathway. Blue and orange color indicates the predicted inhibition or activation, respectively.

Candidate Homo sapiens genes, from OCR of the figure and alias matching: GRIA1, GRIA2, GRIA3, GRIA4, GRIP1, GRIK4, MUC7, MCOLN1, GRM7, DLG4, LLGL1, DICER1, FUT3
